RHEA:83143: N-acetyllactosaminidase

Enzyme classification: EC 3.2.1.227, N-acetyllactosaminidase
Equation: beta-D-Gal-(1->4)-beta-D-GlcNAc-(1->3)-beta-D-Gal-(1->4)-D-Glc + H2O = N-acetyllactosamine + lactose
Left side:
- beta-D-Gal-(1->4)-beta-D-GlcNAc-(1->3)-beta-D-Gal-(1->4)-D-Glc [β-D-Gal-(1→4)-β-D-GlcNAc-(1→3)-β-D-Gal-(1→4)-D-Glc]: CHEBI:60239; formula C26H45NO21, charge 0; SMILES CC(=O)N[C@H]1[C@H](O[C@H]2[C@@H](O)[C@@H](CO)O[C@@H](O[C@H]3[C@H](O)[C@@H](O)C(O)O[C@@H]3CO)[C@@H]2O)O[C@H](CO)[C@@H](O[C@@H]2O[C@H](CO)[C@H](O)[C@H](O)[C@H]2O)[C@@H]1O
- H2O [water]: CHEBI:15377; formula H2O, charge 0; SMILES O
Right side:
- N-acetyllactosamine: CHEBI:16153; formula C14H25NO11, charge 0; SMILES CC(=O)N[C@@H]1[C@@H](O)[C@H](O[C@@H]2O[C@H](CO)[C@H](O)[C@H](O)[C@H]2O)[C@@H](CO)O[C@H]1O
- lactose: CHEBI:17716; formula C12H22O11, charge 0; SMILES OC[C@H]1O[C@@H](O[C@H]2[C@H](O)[C@@H](O)C(O)O[C@@H]2CO)[C@H](O)[C@@H](O)[C@H]1O
Reaction SMILES (left to right): CC(=O)N[C@H]1[C@H](O[C@H]2[C@@H](O)[C@@H](CO)O[C@@H](O[C@H]3[C@H](O)[C@@H](O)C(O)O[C@@H]3CO)[C@@H]2O)O[C@H](CO)[C@@H](O[C@@H]2O[C@H](CO)[C@H](O)[C@H](O)[C@H]2O)[C@@H]1O.[H]O[H]>>CC(=O)N[C@@H]1[C@@H](O)[C@H](O[C@@H]2O[C@H](CO)[C@H](O)[C@H](O)[C@H]2O)[C@@H](CO)O[C@H]1O.OC[C@H]1O[C@@H](O[C@H]2[C@H](O)[C@@H](O)C(O)O[C@@H]2CO)[C@H](O)[C@@H](O)[C@H]1O
Status: approved, chemically balanced.
Cross-references: MetaCyc RXN-24930; KEGG R13436

Enzymes curated in Swiss-Prot (5 proteins, 5 organisms):
- Aquimarina sp. (strain TRL1): HN014_05325, Lacto-N-biosidase/N-acetyllactosaminidase (P0DY29; experimental; PMID:39239753)
- Paludibaculum fermentans: IRI77_04675, Lacto-N-biosidase/N-acetyllactosaminidase (A0A7S7NT01; experimental; PMID:39239753)
- Parabacteroides distasonis: HHO38_02500, Lacto-N-biosidase/N-acetyllactosaminidase (A0A7L5EB83; experimental; PMID:39239753)
- Planctomycetales bacterium (strain ZRK34): HED60_03330, Lacto-N-biosidase/N-acetyllactosaminidase (P0DY30; experimental; PMID:39239753)
- Treponema denticola (strain ATCC 35405 / DSM 14222 / CIP 103919 / JCM 8153 / KCTC 15104): TDE_1723, Lacto-N-biosidase/N-acetyllactosaminidase (Q73LY9; experimental; PMID:39239753)

Literature: PMID:39239753
